Pathway figure: TGFB signaling
Paper: Transforming Growth Factor-Beta and Urokinase-Type Plasminogen Activator: Dangerous Partners in Tumorigenesis—Implications in Skin Cancer. Juan F. Santibanez. ISRN Dermatol. 2013;2013:597927. PMC3732602, F1
Automatic matches of the figure's words to Homo sapiens gene names (unchecked): TGFBR2, RAF1, RHO

Caption: TGF-β signaling. TGF-β signaling comprises two groups of a set of intracellular transduction pathway: SMADs signals and Non-SMADs signals. When the active TGF-β1 binds to its cell surface type II receptor (TBR2), it induces the activation of TGF-β type I receptor (ALK5 or TBRI) and forms a heterotetrameric complex. (a) SMADs signals: active ALK5 in the complex phosphorylates SMAD2/3 which in turn promotes the SMADs release from complexes with SARA from the inner face of the plasmatic membrane. Phosphorylated SMADs interact with co-SMAD4 forming a heteromeric complex to be translocated into the cell nucleus, where, by interacting with other transcription factors and/or co-repressors or co-activators, they modulate gene expression. (b) Non-SMAD signals: active TGF-β receptors complex interacts with ubiquitin ligase tumor necrosis factor receptor-associated factor 6 (TRAF6) which in turn recruits TGF-β-activated kinase 1 (TAK1) to activate p38, JNK, and NFκB pathways. Additionally, TGF-β binding provokes the phosphorylation of ALK at tyrosine residues which enable the formation of Shc-Grb2/SoS complex to activate Ras-Raf1-MEK1,2-ERK1,2 signaling. On the other hand, receptor-activated complexes can activate PI3K provoking the activation of AKT and the small Rho GTPases. The activation of Non-SMAD signals pathways in turn initiates transcriptional or nontranscriptional activities to regulate cellular responses.
